TRNA modification in Xanthomonas campestris pv. campestris (strain 8004)

Class: tRNA modification

Member: tRNA-cytidine(32) 2-sulfurtransferase, gene ttcA (XC_4190), UniProt Q4UNZ5, EC 2.8.1.-
  cytidine(32) in tRNA + S-sulfanyl-L-cysteinyl-[cysteine desulfurase] + AH2 + ATP => 2-thiocytidine(32) in tRNA + L-cysteinyl-[cysteine desulfurase] + A + AMP + diphosphate + H(+) [RHEA:57048]
  Cofactors: Mg(2+), [4Fe-4S] cluster
  Location: Cytoplasm
  Function: Catalyzes the ATP-dependent 2-thiolation of cytidine in position 32 of tRNA, to form 2-thiocytidine (s(2)C32). The sulfur atoms are provided by the cysteine/cysteine desulfurase (IscS) system.
  Evidence for the pathway: by sequence model
